Equation: (2E,6E)-farnesyl diphosphate = viridiflorene + diphosphate
Left side:
- (2E,6E)-farnesyl diphosphate [2-trans,6-trans-farnesyl diphosphate(3−)]: CHEBI:175763; formula C15H25O7P2, charge -3; SMILES CC(C)=CCC/C(C)=C/CC/C(C)=C/COP(=O)([O-])OP(=O)([O-])[O-]
Right side:
- viridiflorene: CHEBI:63444; formula C15H24, charge 0; SMILES CC1=C2CC[C@@H](C)[C@H]2[C@H]2[C@@H](CC1)C2(C)C
- diphosphate [diphosphate(3−)]: CHEBI:33019; formula HO7P2, charge -3; SMILES O=P([O-])([O-])OP(=O)([O-])O
Reaction SMILES (left to right): CC(C)=CCC/C(C)=C/CC/C(C)=C/COP(=O)([O-])OP(=O)([O-])[O-]>>[H][C@@]12C(C)(C)[C@]1([H])CCC(C)=C1CC[C@@H](C)[C@]12[H].O=P([O-])([O-])OP(=O)([O-])O
Status: approved, chemically balanced.

Enzymes curated in Swiss-Prot (6 proteins, 4 organisms):
- Cyclocybe aegerita (Black poplar mushroom) (Agrocybe aegerita): Agr2 (A0A5Q0QNJ2; physiological direction left-to-right; experimental; PMID:32233445); Agr5 (A0A5Q0QSI8; physiological direction left-to-right; experimental; PMID:32233445)
- Piloderma croceum (strain F 1598): PILCRDRAFT_825684 (A0A0C3FBR2; physiological direction left-to-right; experimental; PMID:32233445)
- Solanum lycopersicum (Tomato) (Lycopersicon esculentum): TPS32 (G5CV45; experimental; PMID:21813655); TPS31 (G5CV46; physiological direction left-to-right; experimental; PMID:21818683)
- Sphaerobolus stellatus (strain SS14): M422DRAFT_47084 (A0A0C9VD04; physiological direction left-to-right; experimental; PMID:32233445)

Literature: PMID:21818683

Enzyme classification: EC 4.2.3.88, viridiflorene synthase
Cross-references: MetaCyc RXN-12823; KEGG R09888
Rhea entry RHEA:31811.
